Pathway: AMP biosynthesis via de novo pathway
Organism: Nitratidesulfovibrio vulgaris (strain DSM 19637 / Miyazaki F) (Desulfovibrio vulgaris)

Class: Purine metabolism

Sub-pathway: AMP from IMP
Step 1 of 2: Adenylosuccinate synthetase, gene purA (DvMF_1939), UniProt B8DQ18, EC 6.3.4.4
  IMP + L-aspartate + GTP = N(6)-(1,2-dicarboxyethyl)-AMP + GDP + phosphate + 2 H(+) [RHEA:15753]
  Cofactors: Mg(2+)
  Location: Cytoplasm
  Function: Plays an important role in the de novo pathway of purine nucleotide biosynthesis. Catalyzes the first committed step in the biosynthesis of AMP from IMP.
  Evidence for the pathway: by sequence model
